MNXR185586: reaction in the MetaNetX namespace

Reaction: galangin + Reduced flavin + O2 = kaempferol + Flavin + H2O
Not balanced or not checked.
Compounds:
- galangin (MNXM11625; chebi:5262), C15H10O5, charge 0, SMILES O=C1C(O)=C(C2=CC=CC=C2)OC2=C1C(O)=CC(O)=C2
- Reduced flavin (MNXM728242; seedM:cpd21035), C12H11N4O2*, charge 0, SMILES [*]N1C2=CC(C)=C(C)C=C2NC2C(=O)NC(=O)N=C21
- O2 (MNXM735438; chebi:15379), O2, charge 0, SMILES O=O
- kaempferol (MNXM1672; chebi:58573), C15H9O6, charge -1, SMILES O=C1C([O-])=C(C2=CC=C(O)C=C2)OC2=C1C(O)=CC(O)=C2
- Flavin (MNXM729101; seedM:cpd11630), C12H9N4O2*, charge 0, SMILES [*]N1C2=CC(C)=C(C)C=C2N=C2C(=O)NC(=O)N=C21
- H2O (WATER; mnx:WATER), H2O, charge 0, SMILES [H]O[H]

The same reaction in each source database:
- ModelSEED rxn44180: O2 + Galangin + Reduced flavin = H2O + H+ + Flavin + Kaempferol
